RHEA:47720: isoguanine + H2O + H(+) = xanthine + NH4(+)

Left side:
- isoguanine: CHEBI:62462; formula C5H5N5O, charge 0; SMILES Nc1nc(=O)[nH]c2nc[nH]c12
- H2O [water]: CHEBI:15377; formula H2O, charge 0; SMILES O
- H(+) [hydron]: CHEBI:15378; formula H, charge 1; SMILES [H+]
Right side:
- xanthine [9H-xanthine]: CHEBI:17712; formula C5H4N4O2, charge 0; SMILES O=c1[nH]c(=O)c2nc[nH]c2[nH]1
- NH4(+) [ammonium]: CHEBI:28938; formula H4N, charge 1; SMILES [NH4+]
Reaction SMILES (left to right): NC1=NC(=O)NC2=C1NC=N2.[H]O[H].[H+]>>O=C1NC(=O)C2=C(NC=N2)N1.[H][N+]([H])([H])[H]
Status: approved, chemically balanced.
Gene Ontology function: GO:0035888 isoguanine deaminase activity
Cross-references: EcoCyc RXN0-6708; MetaCyc RXN0-6708

Enzymes curated in Swiss-Prot (1 proteins, 1 organisms):
- Escherichia coli (strain K12): codA, Cytosine deaminase (P25524; experimental; PMID:21604715)

Literature: PMID:21604715
